Tooth replacement enabled by scpp5 Drer
GO-CAM causal activity model. Organism: Danio rerio.

Activities:
1. activity of scpp5 [mutant phenotype: PMID 34407945]
   is causally upstream of or within tooth replacement [mutant phenotype: PMID 34407945]
Other statements:
- molecular_function
- scpp5
- tooth replacement

Gene products: scpp5